Transport base in an unnamed organism
Subsystem of plata_orig_xml (BioModels MODEL2408040005), a genome-scale metabolic model of an unnamed organism. It holds 12 reactions and 4 genes.

- Adenosine [extracellular] ⇌ Adenosine [cytoplasm]. Adenosine facilated transport in cytosol, encoded by (PFA0160c) or (MAL8P1_32) or (PF13_0252) or (PF14_0662).
- ATP [cytoplasm] + cAMP [cytoplasm] + H2O [cytoplasm] → ADP [cytoplasm] + cAMP [extracellular] + H [cytoplasm] + Phosphate [cytoplasm]. CAMP transport (ATP-dependent), encoded by (PFA0160c) or (MAL8P1_32) or (PF13_0252) or (PF14_0662).
- 3 5 Cyclic GMP [cytoplasm] + ATP [cytoplasm] + H2O [cytoplasm] → 3 5 Cyclic GMP [extracellular] + ADP [cytoplasm] + H [cytoplasm] + Phosphate [cytoplasm]. CGMP transport (ATP-dependent), encoded by (PFA0160c) or (MAL8P1_32) or (PF13_0252) or (PF14_0662).
- Deoxyadenosine [extracellular] ⇌ Deoxyadenosine [cytoplasm]. Deoxyadenosine transport via diffusion, encoded by (PFA0160c) or (MAL8P1_32) or (PF13_0252) or (PF14_0662).
- Deoxyguanosine [extracellular] ⇌ Deoxyguanosine [cytoplasm]. Deoyguanosine transport via diffusion, encoded by (PFA0160c) or (MAL8P1_32) or (PF13_0252) or (PF14_0662).
- Deoxyinosine [extracellular] ⇌ Deoxyinosine [cytoplasm]. Deoxyinosine transport via diffusion, encoded by (PFA0160c) or (MAL8P1_32) or (PF13_0252) or (PF14_0662).
- Guanosine [extracellular] ⇌ Guanosine [cytoplasm]. Guanosine facilated transport in cytosol, encoded by (PFA0160c) or (MAL8P1_32) or (PF13_0252) or (PF14_0662).
- Guanine [extracellular] ⇌ Guanine [cytoplasm]. Guanine transport, encoded by (PFA0160c) or (MAL8P1_32) or (PF13_0252) or (PF14_0662).
- Hypoxanthine [extracellular] ⇌ Hypoxanthine [cytoplasm]. Hypoxanthine transport, encoded by (PFA0160c) or (MAL8P1_32) or (PF13_0252) or (PF14_0662).
- Inosine [extracellular] ⇌ Inosine [cytoplasm]. Inosine transport (diffusion), encoded by (PFA0160c) or (MAL8P1_32) or (PF13_0252) or (PF14_0662).
- Adenosine 3 5 bisphosphate [extracellular] ⇌ Adenosine 3 5 bisphosphate [cytoplasm]. PAP reversible uniport, encoded by (PFA0160c) or (MAL8P1_32) or (PF13_0252) or (PF14_0662).
- Xanthine [extracellular] ⇌ Xanthine [cytoplasm]. Xanthine reversible transport, encoded by (PFA0160c) or (MAL8P1_32) or (PF13_0252) or (PF14_0662).

Genes: PFA0160c, MAL8P1_32, PF13_0252, PF14_0662